# Beta-galactosidase (gene GLB1, UniProt A5D7U5, BMDBP00926)

Organism: Bos taurus
Type: enzyme
General function: Carbohydrate transport and metabolism

## Associated metabolites
Beta-D-Galactose